Organism: Pseudomonas aeruginosa PAO1
Location: Cytoplasmic
General function: oxidation-reduction process, metabolic process
Specific function: acyl-CoA dehydrogenase activity, oxidoreductase activity, acting on the CH-CH group of donors, flavin adenine dinucleotide binding

Reactions
a 2,3,4-saturated fatty acyl CoA + an oxidized electron-transfer flavoprotein + H + => a trans-2-enoyl-CoA + a reduced electron-transfer flavoprotein
a 2,3,4-saturated fatty acyl CoA + an oxidized electron-transfer flavoprotein + H+ => a trans-2-enoyl-CoA + a reduced electron-transfer flavoprotein

Gene Ontology
Function: acyl-CoA dehydrogenase activity; oxidoreductase activity, acting on the CH-CH group of donors; flavin adenine dinucleotide binding
Process: oxidation-reduction process; metabolic process

Protein: probable acyl-CoA dehydrogenase (PA1284)